Compound: Disodium malate
KEGG compound C20341
Also called: Disodium DL-malate

## Properties
  Formula: C4H4O5. 2Na
  Exact mass: 177.9854
  Mol weight: 178.05

## Cross-references
  CAS: 676-46-0
  PubChem: 163312079
  ChEBI: 91260
